Pathway figure: Working model for Hxt6 regulation by the Rod1-Snf1–14-3-3 signaling pathway
Paper: Regulation of the Yeast Hxt6 Hexose Transporter by the Rod1 α-Arrestin, the Snf1 Protein Kinase, and the Bmh2 14-3-3 Protein. Vicent Llopis-Torregrosa, et al. J Biol Chem. 2016 Jul 15;291(29):14973-14985. PMC4946916, F10

Caption: Working model for Hxt6 regulation by the Rod1-Snf1–14-3-3 signaling pathway. The 14-3-3 protein Bmh2 and the regulatory domain of Snf1 associate with the arrestin-like domain of Rod1. Rod1 forms a complex with Hxt6 at the plasma membrane, which facilitates its degradation upon glucose addition. Increased levels of Snf1 or Bmh2 reduce this association and delay Hxt6 degradation, presumably by reducing the efficiency of Rsp5-dependent ubiquitylation of the permease. MVB, multivesicular body; EE, early endosome; Vac, vacuole; Arr, arrestin-like domain; KD, kinase domain; RD, regulatory domain.
